Organism: Cyanothece sp. (strain PCC 7425 / ATCC 29141)

Sub-pathway: L-tryptophan from chorismate
Step 4 of 5: Indole-3-glycerol phosphate synthase, gene trpC (Cyan7425_5042), UniProt B8HP79, EC 4.1.1.48
  1-(2-carboxyphenylamino)-1-deoxy-D-ribulose 5-phosphate + H(+) = (1S,2R)-1-C-(indol-3-yl)glycerol 3-phosphate + CO2 + H2O [RHEA:23476]
  Evidence for the pathway: by sequence model
Step 5 of 5: Tryptophan synthase alpha chain, gene trpA (Cyan7425_1463), UniProt B8HPH2, EC 4.2.1.20
  (1S,2R)-1-C-(indol-3-yl)glycerol 3-phosphate + L-serine = D-glyceraldehyde 3-phosphate + L-tryptophan + H2O [RHEA:10532]
  Function: The alpha subunit is responsible for the aldol cleavage of indoleglycerol phosphate to indole and glyceraldehyde 3-phosphate.
  Evidence for the pathway: by sequence model

Pathway: L-tryptophan biosynthesis (amino-acid biosynthesis) in Cyanothece sp. (strain PCC 7425 / ATCC 29141).
